Reaction: PMF (MNXM01) [side 1] + (R)-3,4-dihydroxymandelaldehyde (MNXM1633) [side 1] + NH4(+) (MNXM729302) [side 1] + H2O2 (MNXM732620) [side 1] = PMF (MNXM01) [side 2] + (R)-noradrenaline (MNXM31869) [side 1] + O2 (MNXM735438) [side 1] + H2O (WATER) [side 1]
Mass and charge balanced. Transport between compartments.

The same reaction in each source database:
- BiGG: H+ [cytosol] + Hydrogen peroxide [cytosol] + Ammonium [cytosol] + 3,4-Dihydroxymandelaldehyde [cytosol] = H2O H2O [cytosol] + O2 O2 [cytosol] + H+ [periplasm] + Norepinephrine [cytosol]

Names: RXN-10907

Source identifiers: BiGG 41R2A1H12BOOX_1
MetaNetX MNXR153999
